Equation: 1-hydroxy-all-trans-1,2-dihydro-neurosporene = all-trans-neurosporene + H2O
Left side:
- 1-hydroxy-all-trans-1,2-dihydro-neurosporene [chloroxanthin]: CHEBI:138077; formula C40H60O, charge 0; SMILES CC(C)=CCC/C(C)=C/CC/C(C)=C/C=C/C(C)=C/C=C/C=C(C)/C=C/C=C(C)/C=C/C=C(\C)CCCC(C)(C)O
Right side:
- all-trans-neurosporene [neurosporene]: CHEBI:16833; formula C40H58, charge 0; SMILES CC(C)=CCC/C(C)=C/C=C/C(C)=C/C=C/C(C)=C/C=C/C=C(C)/C=C/C=C(\C)CC/C=C(\C)CCC=C(C)C
- H2O [water]: CHEBI:15377; formula H2O, charge 0; SMILES O
Reaction SMILES (left to right): CC(C)=CCC/C(C)=C/CC/C(C)=C/C=C/C(C)=C/C=C/C=C(C)/C=C/C=C(C)/C=C/C=C(\C)CCCC(C)(C)O>>CC(C)=CCC/C(C)=C/C=C/C(C)=C/C=C/C(C)=C/C=C/C=C(C)/C=C/C=C(\C)CC/C=C(\C)CCC=C(C)C.[H]O[H]
Status: approved, chemically balanced.

Enzymes curated in Swiss-Prot (2 proteins, 2 organisms):
- Rubrivivax gelatinosus (Rhodocyclus gelatinosus) (Rhodopseudomonas gelatinosa): crtC (P95619; experimental; PMID:12745254, PMID:21590288)
- Cereibacter sphaeroides (strain ATCC 17023 / DSM 158 / JCM 6121 / CCUG 31486 / LMG 2827 / NBRC 12203 / NCIMB 8253 / ATH 2.4.1.) (Rhodobacter sphaeroides): crtC (Q01670)

Literature: PMID:21590288, PMID:12745254

Enzyme classification: EC 4.2.1.131, carotenoid 1,2-hydratase
Cross-references: MetaCyc RXN-10665; KEGG R07532
Rhea entry RHEA:54220.
